# LCB2, serine C-palmitoyltransferase LCB2 (Saccharomyces cerevisiae S288c)

Lipid-related gene in the LIPID MAPS Proteome Database (LMP007344). Gene ID 851634. UniProt P40970.

Synonyms: SCS1; TSC1
EC Number: 2.3.1.50
Catalytic Activity: Palmitoyl-CoA + L-serine = CoA + 3-dehydro-D- sphinganine + CO(2). {ECO:0000269 PubMed:10713067, ECO:0000269 PubMed:11781309, ECO:0000269 PubMed:15485854, ECO:0000269 PubMed:8058731, ECO:0000269 PubMed:8063782}.
Cofactor: Name=pyridoxal 5'-phosphate; Xref=ChEBI:CHEBI:597326;
Function: Catalytic subunit of serine palmitoyltransferase (SPT), which catalyzes the committed step in the synthesis of sphingolipids, the condensation of serine with palmitoyl CoA to form the long chain base 3-ketosphinganine.
Pathway: Lipid metabolism; sphingolipid metabolism.
Similarity: Belongs to the class-II pyridoxal-phosphate-dependent aminotransferase family
Similarity: Belongs to the class-II pyridoxal-phosphate-dependent aminotransferase family. {ECO:0000305}.
Subcellular Location: Cytoplasm. Endoplasmic reticulum. Membrane {ECO:0000305}; Multi-pass membrane protein .
Subcellular Location: Cytoplasm. Endoplasmic reticulum. Membrane {ECO:0000305}; Multi-pass membrane protein {ECO:0000305}.
Subunit: LCB1 and LCB2 encode essential subunits of the enzyme and form a heterodimer. Component of the SPOTS complex, at least composed of LCB1/2 (LCB1 and/or LCB2), ORM1/2 (ORM1 and/or ORM2), SAC1 and TSC3. Interacts with LCB1 and TSC3. {ECO:0000269 PubMed:10713067, ECO:0000269 PubMed:11781309, ECO:0000269 PubMed:15485854, ECO:0000269 PubMed:20182505, ECO:0000269 PubMed:8058731}.
KEGG pathways: Metabolic pathways; Sphingolipid metabolism
BioCyc pathways: sphingolipid biosynthesis; sphingolipid biosynthesis (yeast)
Reactome pathways: Metabolism; Metabolism of lipids and lipoproteins; Sphingolipid de novo biosynthesis; Sphingolipid metabolism
GO function: pyridoxal phosphate binding (IEA); serine C-palmitoyltransferase activity (IMP)
GO process: sphingolipid biosynthetic process (IMP)
GO component: integral component of membrane (IEA); serine C-palmitoyltransferase complex (IMP); SPOTS complex (IDA)
Domains: Aminotransferase, class I/classII; Aminotransferase, class-II, pyridoxal-phosphate binding site; Pyridoxal phosphate-dependent transferase; Pyridoxal phosphate-dependent transferase, major region, subdomain 1; Pyridoxal phosphate-dependent transferase, major region, subdomain 2